RAP1 regulon
Candida glabrata CBS138, YEASTRACT+

Systematic name: CAGL0K04917g
Targets: 7 genes: 3 with DNA binding evidence, 4 with expression evidence, 0 with both
Sign: positive means that the factor raises the gene's expression

DNA footprinting (direct evidence; PMID 15686568). Strain CBS138. Condition: Control. Genes negatively regulated (3):
EPA1, EPA6, EPA7

RT-PCR - wt vs TF mutant (indirect evidence; PMID 12952896). Strain CBS138. Condition: Control. Genes negatively regulated (2):
EPA2, EPA3

RT-PCR - wt vs TF mutant (indirect evidence; PMID 24252826). Strain CBS138. Condition: Control. Genes negatively regulated (2):
MATalpha1, MATalpha2
